EC 6.3.4.10: biotin--[propionyl-CoA-carboxylase (ATP-hydrolyzing)] ligase

Reaction catalysed:
- apo-[propionyl-CoA:carbon-dioxide ligase (ADP-forming)] + biotin + ATP = holo-[propionyl-CoA:carbon-dioxide ligase (ADP-forming)] + AMP + diphosphate + H(+)
Other names: biotin-[propionyl-CoA-carboxylase (ATP-hydrolyzing)] synthetase; holocarboxylase synthetase; propionyl-CoA holocarboxylase synthetase
Class: Ligases (EC 6.-.-.-) > Forming carbon-nitrogen bonds (EC 6.3.-.-) > Other carbon--nitrogen ligases (EC 6.3.4.-)
Rhea reactions: apo-[propionyl-CoA:carbon-dioxide ligase (ADP-forming)] + biotin + ATP = holo-[propionyl-CoA:carbon-dioxide ligase (ADP-forming)] + AMP + diphosphate + H(+) (RHEA:11204)

Swiss-Prot proteins (4 in 4 organisms):
- Homo sapiens (Human): HLCS (P50747)
- Mus musculus (Mouse): Hlcs (Q920N2)
- Saccharomyces cerevisiae (strain ATCC 204508 / S288c) (Baker's yeast): BPL1 (P48445)
- Schizosaccharomyces pombe (strain 972 / ATCC 24843) (Fission yeast): bpl1 (O14353)
